EC 3.5.2.6: beta-lactamase (BRENDA) (part 23 of 44)
Reaction: A beta-lactam + H2O = a substituted beta-amino acid

KM (continued):
- 0.0962 mM for cefoperazone (pH 7.5, 25°C, recombinant His-tagged mutant E164A); Klebsiella pneumoniae [Kumar 2018]
- 0.097 mM for meropenem (mutant D120S, pH 7.0, 25°C); Stenotrophomonas maltophilia [Garrity 2004]
- 0.097 mM for penicillin G; Bacteroides fragilis [Toney 1997]
- 0.0979 mM for cephaloridine (wild-type enzyme); Burkholderia pseudomallei [Keith 2005]
- 0.098 mM for cefaclor (mutant D120C, pH 7.0, 25°C); Stenotrophomonas maltophilia [Garrity 2004]
- 0.098 mM for cefoxitin (mutant D120N, pH 7.0, 25°C); Stenotrophomonas maltophilia [Garrity 2004]
- 0.099 mM for cefoxitin (pH 7.0, 25°C); Serratia fonticola [Fonseca 2011]
- 0.099 mM for meropenem (pH 7.2, 25°C, recombinant enzyme); Escherichia coli [Makena 2015]
- 0.099 mM for nitrocefin (H121C, not applicable Zn(2+) content); Stenotrophomonas maltophilia [Hu 2008c]
- 0.1 mM for ampicillin (30°C, pH 7.0); Burkholderia cenocepacia [Poirel 2009]
- 0.1 mM for aztreonam (30°C, pH 7.0); Pseudomonas aeruginosa [Poirel 2005a]
- 0.1 mM for benzylpenicillin (mutant enzyme W154F, 25°C, pH 7, in presence of 50 mM sodium bicarbonate); plasmid pGEM-T-easy [Baurin 2009]
- 0.1 mM for biapenem (D120A mutant, 30°C, pH 6.5); Aeromonas hydrophila [Bebrone 2008]
- 0.1 mM for biapenem (N116H/N220G mutant, 30°C, pH 6.5); Aeromonas hydrophila [Bebrone 2008]
- 0.1 mM for biapenem (V67A mutant, 30°C, pH 6.5); Aeromonas hydrophila [Bebrone 2008]
- 0.1 mM for cefazolin; Psychrobacter immobilis [Feller 1997]
- 0.1 mM for cefazolin (at 30°C in 50mM sodium phosphate buffer (pH 7.0)); Psychrobacter immobilis [Michaux 2008]
- 0.1 mM for cefotaxime (above, wild-type, 30°C, pH 6.5); Aeromonas hydrophila [Bebrone 2008]
- 0.1 mM for cefotaxime (mutant AmpC-A-S287N); Escherichia coli [Mammeri 2009]
- 0.1 mM for cefprozil; Stenotrophomonas maltophilia [Crowder 1998]
- 0.1 mM for ceftazidime (pH 7.2, 25°C, recombinant enzyme); Klebsiella pneumoniae [Makena 2015]
- 0.1 mM for cephaloridine (37°C, pH 7.0); Escherichia coli [Doi 2004]
- 0.1 mM for cephalothin; Acinetobacter pittii [Beceiro 2004]
- 0.1 mM for cephalothin (30°C, pH 7.0); Burkholderia cenocepacia [Poirel 2009]
- 0.1 mM for cephalothin (D66A mutant, pH 7.4, room temperature); Escherichia coli [Leonard 2008]
- 0.1 mM for cephalothin (mutant enzyme D170N); Burkholderia pseudomallei [Keith 2005]
- 0.1 mM for Cloxacillin (mutant enzyme W154G, 25°C, pH 7, in presence of 1.1 mM sodium bicarbonate); plasmid pGEM-T-easy [Baurin 2009]
- 0.1 mM for ertapenem (pH 7.0, 30°C); Klebsiella pneumoniae [Docquier 2009]
- 0.1 mM for nitrocefin (mutant enzyme W154G, 25°C, pH 7, in presence of 1.1 mM sodium bicarbonate); plasmid pGEM-T-easy [Baurin 2009]
- 0.1 mM for Oxacillin (mutant enzyme W154G, 25°C, pH 7, in presence of 50 mM sodium bicarbonate); plasmid pGEM-T-easy [Baurin 2009]
- 0.1 mM for Oxacillin (wild-type, 25°C, pH 7, in presence of 50 mM sodium bicarbonate); plasmid pGEM-T-easy [Baurin 2009]
- 0.1 mM for penicillin G (pH 7.0, 30°C, mutant R234K); Pseudomonas aeruginosa [Lim 2001]
- 0.1 mM for phenoxymethylpenicillin (wild type); Bacillus licheniformis [Ellerby 1990]
- 0.101 mM for cefotaxime; Enterobacter cloacae [Gacar 2005]
- 0.102 mM for panipenem (pH not specified in the publication, 30°C, recombinant enzyme); Pseudomonas otitidis [Borgianni 2015]
- 0.103 mM for ampicillin (pH 7.5, 30°C); Pseudomonas aeruginosa [Borgianni 2011]
- 0.103 mM for cefotaxime (37°C, pH 7.0); Shigella sonnei [Nagano 2009]
- 0.103 mM for nitrocefin (mutant D120S, pH 7.0, 25°C); Stenotrophomonas maltophilia [Garrity 2004]
- 0.104 mM for Imipenem (spin-labeled enzyme, pH 7.0, 25°C); Aeromonas veronii bv. sobria [Sharma 2008]
- 0.105 mM for cefuroxime (at 30°C in 100 mM sodium phosphate (pH 7)); Alkalihalobacillus clausii [Girlich 2007]
- 0.105 mM for penicillin G (penicillinase I); Bacillus sp. (in: Bacteria) [Sunaga 1979]
- 0.105 mM for piperacillin (pH 7.4, 22°C, wild-type enzyme SHV-1); synthetic construct [Drawz 2009]
- 0.106 mM for cephalothin (in 20 mM phosphate buffer, (pH 7.0) at 30°C); Morganella morganii subsp. morganii [Power 2006]
- 0.106 mM for Imipenem (E152C mutant, pH 7.0, 25°C); Aeromonas veronii bv. sobria [Sharma 2008]
- 0.106 mM for nitrocefin (pH 7.0, 25°C); Serratia fonticola [Fonseca 2011]
- 0.107 mM for cefoxitin (pH 7.2, 25°C, recombinant enzyme); Escherichia coli [Makena 2015]
- 0.108 mM for cephaloridine (penicillinase II); Bacillus sp. (in: Bacteria) [Sunaga 1979]
- 0.109 mM for ampicillin; Pseudomonas aeruginosa [Marchiaro 2007]
- 0.11 mM for ampicillin (pH 7.2, 25°C, recombinant enzyme); Klebsiella pneumoniae [Makena 2015]
- 0.11 mM for ceftazidime; Pseudomonas aeruginosa [Marchiaro 2007]
- 0.11 mM for cefuroxime; Pectobacterium carotovorum [Stoczko 2008]
- 0.11 mM for cephaloridine (30°C, pH 7.0, plasmid-encoded, pBC3e, beta-lactamase CMY-1); Escherichia coli [Bauvois 2005]
- 0.11 mM for cephalothin (beta-lactamases CTX-M-26); Klebsiella pneumoniae [Munday 2004]
- 0.11 mM for Cloxacillin (wild-type, 25°C, pH 7, in presence of 50 mM sodium bicarbonate); plasmid pGEM-T-easy [Baurin 2009]
- 0.11 mM for nitrocefin (T157A mutant, 30°C, pH 6.5); Aeromonas hydrophila [Bebrone 2008]
- 0.11 mM for nitrocefin (mutant enzyme W154A, 25°C, pH 7, in presence of 1.1 mM sodium bicarbonate); plasmid pGEM-T-easy [Baurin 2009]
- 0.11 mM for piperacillin (30°C, pH 7.0); Shewanella algae [Heritier 2004]
- 0.112 mM for ceftazidime; Klebsiella pneumoniae [Chen 2009]
- 0.1126 mM for penicillin G (beta-lactamase D); Staphylococcus aureus [Zygmunt 1992]
- 0.113 mM for penicillin; Enterobacter cloacae [Gacar 2005]
- 0.114 mM for ampicillin (penicillinase II); Bacillus sp. (in: Bacteria) [Sunaga 1979]
- 0.114 mM for cefttriaxone; Proteus penneri [Grace 1986]
- 0.114 mM for cephalosporin C (in 100 mM MES (pH 6.4)); Mycobacterium tuberculosis [Hugonnet 2007]
- 0.115 mM for ceftazidime (30°C, pH 7.0. The affinity of MIR-4 beta-lactamase for ceftazidime is quite low); Escherichia coli [Wang 2008]
- 0.115 mM for ceftazidime (pH 7.2, 25°C, recombinant enzyme); Escherichia coli [Makena 2015]
- 0.115 mM for Oxacillin (at 25°C in 100 mM sodium phosphate (pH 7.0)); Brachyspira pilosicoli [Meziane-Cherif 2008]
- 0.115 mM for ticarcillin (30°C, pH 7.0); Shewanella livingstonensis [Poirel 2005b]
- 0.116 mM for nitrocefin (at 30°C in 50mM sodium phosphate buffer (pH 7.0)); Pseudomonas fluorescens [Michaux 2008]
- 0.117 mM for cephalothin; Mycobacterium tuberculosis [Wang 2006]
- 0.117 mM for cephalothin (at 30°C); Mycobacterium tuberculosis [Wang 2006]
- 0.118 mM for biapenem (30°C, pH 6.5, mutant enzyme N220G); Aeromonas hydrophila [Garau 2005]
- 0.118 mM for cefotaxime (R276G mutant, 25°C); Escherichia coli [Perez-Llarena 2008]
- 0.119 mM for doripenem (pH 7.2, 25°C, recombinant enzyme); Klebsiella pneumoniae, Escherichia coli [Makena 2015]
- 0.119 mM for meropenem (pH 7.2, 25°C, recombinant enzyme); Escherichia coli [Makena 2015]
- 0.12 mM for aztreonam (beta-lactamases CTX-M-25); Escherichia coli [Munday 2004]
- 0.12 mM for benzylpenicillin (wild type); Bacillus licheniformis [Ellerby 1990]
- 0.12 mM for cefazolin (pH 7.0, 30°C); Aeromonas enteropelogenes [De Luca 2010]
- 0.12 mM for ceftazidime; Pseudomonas aeruginosa [Samuelsen 2008b]
- 0.12 mM for cephalexin; Streptomyces sp. [Johnson 1975]
- 0.12 mM for cephalothin; Streptomyces sp. [Johnson 1975]
- 0.12 mM for cephalothin (pH 7.5, 25°C); Escherichia coli [Perumal 2008]
- 0.12 mM for faropenem; Pectobacterium carotovorum [Stoczko 2008]
- 0.12 mM for Imipenem (wild type enzyme, at pH 7.0); Aeromonas hydrophila [Horsfall 2007]
- 0.12 mM for nitrocefin (pH 7.0, 30°C); Klebsiella pneumoniae [Docquier 2009]
- 0.12 mM for penicillin G; Escherichia coli [Vakulenko 1999]
- 0.122 mM for ampicillin (beta-lactamase C); Staphylococcus aureus [Zygmunt 1992]
- 0.125 mM for ampicillin; Enterobacter cloacae [Gacar 2005]
- 0.125 mM for ampicillin (mutant enzyme W154F, 25°C, pH 7, in presence of 50 mM sodium bicarbonate); plasmid pGEM-T-easy [Baurin 2009]
- 0.125 mM for aztreonam; Enterobacter cloacae [Mariotte-Boyer 1996]
- 0.125 mM for cefaloridine (in 50 mM phosphate buffer (pH 7.0), at 30°C); Escherichia coli [Ishii 2007]
- 0.125 mM for doripenem (pH 7.2, 25°C, recombinant enzyme); Escherichia coli [Makena 2015]
- 0.125 mM for Oxacillin (mutant enzyme W154F, 25°C, pH 7, in presence of 50 mM sodium bicarbonate); plasmid pGEM-T-easy [Baurin 2009]
- 0.126 mM for doripenem (pH 7.2, 25°C, recombinant enzyme); Escherichia coli [Makena 2015]
- 0.127 mM for ampicillin (30°C, pH not specified in the publication); Acinetobacter bereziniae [Bonnin 2012]
- 0.127 mM for cefoxitin (in 100 mM MES (pH 6.4)); Mycobacterium tuberculosis [Hugonnet 2007]
- 0.128 mM for biapenem (mutant D120N, pH 7.0, 25°C); Stenotrophomonas maltophilia [Garrity 2004]
- 0.129 mM for ampicillin (beta-lactamase D); Staphylococcus aureus [Zygmunt 1992]
- 0.129 mM for carbenicillin (pH 7.0, 30°C, mutant R234K); Pseudomonas aeruginosa [Lim 2001]
- 0.129 mM for cephalothin (at 25°C in 50 mM sodium phosphate (pH 7.0)); Serratia fonticola [Fonseca 2007]
- 0.129 mM for Cloxacillin (37°C, pH 7.0); Acinetobacter baumannii [Brown 2005]
- 0.13 mM for 3-([N-(phenylacetyl)glycyl]oxy)benzoic acid (pH 7.5, 25°C, strain GCI); Enterobacter cloacae [Kumar 2004]
- 0.13 mM for 3-([N-[(2Z)-2-(2-amino-1,3-thiazol-4-yl)-2-(methoxyimino)acetyl]glycyl]oxy)benzoic acid (GC1 beta-lactamase); Enterobacter cloacae [Kumar 2004]
- 0.13 mM for ampicillin (pH and temperature not specified in the publication, mutant enzyme N170A); plasmid pBG66 [Brown 2009]
- 0.13 mM for aztreonam (beta-lactamases CTX-M-26); Klebsiella pneumoniae [Munday 2004]
- 0.13 mM for carbenicillin; Bacteroides fragilis [Toney 1997]
- 0.13 mM for cefazolin (pH 7.0, 22°C, wild-type enzyme); plasmid pQE32Chl17 [De Wals 2009]
- 0.13 mM for cefepime; Stenotrophomonas maltophilia [Crowder 1998]
- 0.13 mM for ceftriaxone; Pectobacterium carotovorum [Stoczko 2008]
- 0.13 mM for cefuroxime; Stenotrophomonas maltophilia [Crowder 1998]
- 0.13 mM for cephaloridine (30°C, pH 7.0); Pseudomonas aeruginosa [Poirel 2005a]
- 0.13 mM for nitrocefin (30°C, pH 7.0); Acinetobacter baumannii [Heritier 2005]
- 0.13 mM for Oxacillin (mutant enzyme W154H, 25°C, pH 7, in presence of 50 mM sodium bicarbonate); plasmid pGEM-T-easy [Baurin 2009]
- 0.13 mM for piperacillin; Bacteroides fragilis [Toney 1997]
- 0.13 mM for ticarcillin (pH 7.5, 37°C); Pseudomonas aeruginosa [Santella 2011]
- 0.131 mM for ampicillin (penicillinase I); Bacillus sp. (in: Bacteria) [Sunaga 1979]
- 0.131 mM for Methicillin; Streptomyces cacaoi [Ogawara 1981]
- 0.133 mM for cefotaxime (R276H mutant, 25°C); Escherichia coli [Perez-Llarena 2008]
- 0.133 mM for ceftazidime (pH 7.2, 25°C, recombinant enzyme); Escherichia coli [Makena 2015]
- 0.134 mM for ampicillin (pH 7.4, 22°C, wild-type enzyme SHV-1); synthetic construct [Drawz 2009]
- 0.134 mM for cephaloridine (penicillinase I); Bacillus sp. (in: Bacteria) [Sunaga 1979]
- 0.135 mM for ampicillin; Escherichia coli [Ben-Mahrez 1999]
- 0.135 mM for carbenicillin (penicillinase I); Bacillus sp. (in: Bacteria) [Sunaga 1979]
- 0.135 mM for cephalothin; Pseudomonas aeruginosa [Juan 2008]
- 0.135 mM for cephalothin (VIM-1); Pseudomonas aeruginosa [Juan 2008]
- 0.135 mM for nitrocefin (K224Q mutant, 30°C, pH 6.5); Aeromonas hydrophila [Bebrone 2008]
- 0.136 mM for cefpirome (at 30°C in 100 mM sodium phosphate (pH 7)); Alkalihalobacillus clausii [Girlich 2007]
- 0.136 mM for penicillin G (wild-type, 25°C, pH not specified in the publication); Escherichia coli [Mathieu 2010]
- 0.14 mM for 7-(thienyl-2-acetamido)-3-[2-(4-,N,N-dimethylaminophenylazo)pyridinium-methyl]-3-cephem-4-carboxylic acid (wild type); Bacillus licheniformis [Ellerby 1990]
- 0.14 mM for cefoperazone (pH 7.5, 37°C); [Haemophilus] ducreyi [Lawung 2001]
- 0.14 mM for cefotaxime (K226Q mutant, 30°C, pH 6.5); Aeromonas hydrophila [Bebrone 2008]
- 0.14 mM for ceftazidime (30°C, pH 7.5); Janthinobacterium lividum [Docquier 2004]
- 0.14 mM for Cloxacillin (mutant enzyme W154F, 25°C, pH 7, in presence of 50 mM sodium bicarbonate); plasmid pGEM-T-easy [Baurin 2009]
- 0.142 mM for meropenem (pH 7.2, 37°C, recombinant enzyme); Aliivibrio salmonicida [Kristiansen 2015]
- 0.143 mM for cefotaxime (R276S mutant, 25°C); Escherichia coli [Perez-Llarena 2008]
- 0.144 mM for ceftazidime (pH 7.2, 25°C, recombinant enzyme); Escherichia coli [Makena 2015]
- 0.145 mM for cephaloridine (N116H/N220G mutant, 30°C, pH 6.5); Aeromonas hydrophila [Bebrone 2008]
- 0.148 mM for ampicillin; Escherichia coli [Viadiu 1995]
- 0.148 mM for cefuroxime; Pseudomonas aeruginosa [Juan 2008]
- 0.148 mM for cefuroxime (VIM-1); Pseudomonas aeruginosa [Juan 2008]
- 0.148 mM for cephalothin (30°C, pH 7.0); Morganella morganii subsp. morganii [Power 2006]
- 0.148 mM for cephalothin (in 20 mM phosphate buffer, (pH 7.0) at 30°C); Morganella morganii subsp. morganii [Power 2006]
- 0.148 mM for Imipenem (pH 7.2, 25°C, recombinant enzyme); Escherichia coli [Makena 2015]
- 0.149 mM for cefepime; Klebsiella pneumoniae [Mendonca 2008]
- 0.149 mM for ceftazidime; Enterobacter cloacae [Gacar 2005]
- 0.15 mM for ampicillin (in 30 mM sodium cacodylate buffer (pH 6.5) plus 0.05 mM ZnSO4); Chryseobacterium indologenes [Perilli 2006]
- 0.15 mM for ampicillin (mutant enzyme W154H, 25°C, pH 7, in presence of 50 mM sodium bicarbonate); plasmid pGEM-T-easy [Baurin 2009]
- 0.15 mM for benzylpenicillin (N116H/N220G mutant, 30°C, pH 6.5); Aeromonas hydrophila [Bebrone 2008]
- 0.15 mM for benzylpenicillin (mutant enzyme W154A, 25°C, pH 7, in presence of 1.1 mM sodium bicarbonate); plasmid pGEM-T-easy [Baurin 2009]
- 0.15 mM for carbenicillin (penicillinase II); Bacillus sp. (in: Bacteria) [Sunaga 1979]
- 0.15 mM for cefazolin (at 30°C in 50mM sodium phosphate buffer (pH 7.0)); Pseudomonas fluorescens [Michaux 2008]
- 0.15 mM for cefepime (30°C, pH 7.0); Pseudomonas aeruginosa [Poirel 2005a]
- 0.15 mM for cefepime (D66N mutant, pH 7.4, room temperature); Escherichia coli [Leonard 2008]
- 0.15 mM for cefotaxime (30°C, pH 7.0); Burkholderia cenocepacia [Poirel 2009]
- 0.15 mM for cefotaxime (beta-lactamases CTX-M-26); Klebsiella pneumoniae [Munday 2004]
- 0.15 mM for cefsulodine (30°C, pH 7.0); Pseudomonas aeruginosa [Poirel 2005a]
- 0.15 mM for cephaloridine (mutant enzyme D120A, 1 mM Zn(NO3)2 added); Serratia marcescens [Yamaguchi 2005]
- 0.15 mM for cephalothin (mutant D120N, pH 7.0, 25°C); Stenotrophomonas maltophilia [Garrity 2004]
- 0.15 mM for doripenem (in 50 mM phosphate buffer (pH 7.0), at 30°C); Escherichia coli [Ishii 2007]
- 0.15 mM for piperacillin (pH 7.5, 37°C); Pseudomonas aeruginosa [Santella 2011]
- 0.151 mM for doripenem (pH 7.2, 25°C, recombinant enzyme); Escherichia coli [Makena 2015]
- 0.152 mM for cephalotin (in 100 mM MES (pH 6.4)); Mycobacterium tuberculosis [Hugonnet 2007]
- 0.152 mM for ticarcillin; Enterobacter cloacae [Mariotte-Boyer 1996]
- 0.153 mM for cefotaxime (R276W mutant, 25°C); Escherichia coli [Perez-Llarena 2008]
- 0.155 mM for 2,2-dimethyl-6beta-({[5-methyl-3-(2-chlorophenyl)isoxazol-4-yl]carbonyl}amino)penam-3alpha-carboxylic acid (penicillinase I); Bacillus sp. (in: Bacteria) [Sunaga 1979]
- 0.155 mM for benzylpenicillin; Escherichia coli [Brun 1994]
- 0.156 mM for ampicillin (pH 7.2, 25°C, recombinant enzyme); Escherichia coli [Makena 2015]
- 0.156 mM for cephaloridine (mutant enzyme S164R); Providencia stuartii [Caporale 2004]
- 0.157 mM for ampicillin (mutant enzyme K232N); Burkholderia pseudomallei [Keith 2005]
- 0.157 mM for cefotaxime (CTX-M-1 wild type, 25°C); Escherichia coli [Perez-Llarena 2008]
- 0.159 mM for 2,2-dimethyl-6beta-({[5-methyl-3-(2-chlorophenyl)isoxazol-4-yl]carbonyl}amino)penam-3alpha-carboxylic acid (penicillinase II); Bacillus sp. (in: Bacteria) [Sunaga 1979]
- 0.16 mM for ampicillin (beta-lactamase B); Staphylococcus aureus [Zygmunt 1992]
- 0.16 mM for benzylpenicillin; Aeromonas sobria [Yang 1996]
- 0.16 mM for biapenem; Aeromonas sobria [Yang 1996]
- 0.16 mM for cefotaxime; Stenotrophomonas maltophilia, Pectobacterium carotovorum [Crowder 1998, Stoczko 2008]
- 0.163 mM for cefalotin (R276N mutant, 25°C); Escherichia coli [Perez-Llarena 2008]
- 0.163 mM for cefotaxime (R276N mutant, 25°C); Escherichia coli [Perez-Llarena 2008]
- 0.163 mM for cephalothin (wild-type enzyme); Burkholderia pseudomallei [Keith 2005]
- 0.165 mM for cephalothin (30°C, pH not specified in the publication); Acinetobacter bereziniae [Bonnin 2012]
- 0.166 mM for biapenem (30°C, pH 6.5, wild-type enzyme); Aeromonas hydrophila [Garau 2005]
- 0.166 mM for Cloxacillin (mutant enzyme D170N); Burkholderia pseudomallei [Keith 2005]
- 0.167 mM for cefoperazone; Morganella morganii [Toda 1981]
- 0.167 mM for cephaloridine; Pseudomonas aeruginosa [Murata 1981]
- 0.168 mM for cefotaxime (pH 7.4, 22°C, T237S mutant enzyme); plasmid pBC [Papp-Wallace 2010]
- 0.168 mM for cephalexin (pH 7.0, 25°C); Bacillus anthracis [Schlesinger 2011]
- 0.17 mM for biapenem (wild-type, 30°C, pH 6.5); Aeromonas hydrophila [Bebrone 2008]
- 0.17 mM for carbenicillin (25°C, pH 7.0); Pseudomonas aeruginosa [Castanheira 2004]
- 0.17 mM for cefepime (wild type, pH 7.4, room temperature); Escherichia coli [Leonard 2008]
- 0.17 mM for cephaloridine; Stenotrophomonas maltophilia [Crowder 1998]
- 0.17 mM for piperacillin (30°C, pH 7.0); Shewanella livingstonensis [Poirel 2005b]
- 0.172 mM for 3-[[(2S)-2-hydroxy-3-phenylpropanoyl]oxy]benzoic acid (pH not specified in the publication, temperature not specified in the publication); Enterobacter cloacae [Pelto 2010]
- 0.173 mM for cephaloridine; Klebsiella aerogenes [Ross 1973]

References:
[Grace 1986] Grace, M.E.; Gregory, F.M.; Hung, P.P.; Fu, K.P. Purification and properties of a beta-lactamase from Proteus penneri (1986), J. Antibiot., 7, 938-942.
[Toda 1981] Toda, M.; Inoue, M.; Mitsuhashi, S. Properties of cephalosporinase from Proteus morganii (1981), J. Antibiot., 11, 1469-1475.
[Murata 1981] Murata, T.; Minami, S.; Yasuda, K.; Iyobe, S.; Inoue, M.; Mitsuhashi, S. Purification and properties of cephalosporinase from Pseudomonas aeruginosa (1981), J. Antibiot., 9, 1164-1170.
[Ogawara 1981] Ogawara, H.; Mantoku, A.; Shimada, S. beta-Lactamase from Streptomyces cacaoi. Purification and properties (1981), J. Biol. Chem., 256, 2649-2655.
[Sunaga 1979] Sunaga, T.; Akiba, T.; Horikoshi, K. Separation and properties of penicillinase of an alkalophilic Bacillus (1979), Agric. Biol. Chem., 43, 477-480.
[Johnson 1975] Johnson, K.; Duez, C.; Frere, J.M.; Ghuysen, J.M. beta-Lactamases (Actinomycetes species) (1975), Methods Enzymol., 43, 687-698.
[Ross 1973] Ross, G.W.; Boulton, M.G. Purification of beta-lactamases on QAE-sephadex (1973), Biochim. Biophys. Acta, 309, 430-439.
[Ben-Mahrez 1999] Ben-Mahrez, K.; Limam, F.; Bellaaj, A.; Rejiba, S.; Ben-Hamouda, T.; Alfeddy, N.; Belhadj, C.; Belhadj, O. Purification and biochemical properties of beta-lactamase from Escherichia coli (1999), J. Toxicol. Toxin Rev., 18, 221-228.
[Vakulenko 1999] Vakulenko, S.B.; Taibi-Tronche, P.; Toth, M.; Massova, I.; Lerner, S.A.; Mobashery, S. Effects on substrate profile by mutational substitutions at position 164 and 179 of the class A TEMpUC19beta-lactamase from Escherichia coli (1999), J. Biol. Chem., 274, 23052-23060.
[Crowder 1998] Crowder, M.W.; Walsh, T.R.; Banovic, L.; Pettit, M.; Spencer, J. Overexpression, purification, and characterization of the cloned metallo-beta-lactamase L1 from Stenotrophomonas maltophilia (1998), Antimicrob. Agents Chemother., 42, 921-926.
[Toney 1997] Toney, J.H.; Wu, J.K.; Overbye, K.M.; Thompson, C.M.; Pompliano, D.L. High-yield expression, purification, and characterization of active, soluble Bacteroides fragilis metallo-beta-lactamase, CcrA (1997), Protein Expr. Purif., 9, 355-362.
[Feller 1997] Feller, G.; Zekhnini, Z.; Lamotte-Brasseur, J.; Gerday, C. Enzymes from cold-adapted microorganisms: the class C beta-lactamase from antarctic psychrophile Psychrobacter immobilis A5 (1997), Eur. J. Biochem., 244, 186-191.
[Mariotte-Boyer 1996] Mariotte-Boyer, S.; Nicolas-Chanoine, M.H.; Labia, R. A kinetic study of NMC-A beta-lactamase, an Ambler class A carbapenemase also hydrolysing cephamycins (1996), FEMS Microbiol. Lett., 143, 29-33.
[Yang 1996] Yang, A.; Bush, K. Biochemical characterization of the carbapenem-hydrolyzing beta-lactamse AsbM1 from Aeromonas sobria AER 14M; a member of a novel subgroup of metallo-beta-lactamases (1996), FEMS Microbiol. Lett., 137, 193-200.
[Viadiu 1995] Viadiu, H.; Osuna, J.; Fink, A.L.; Soberon, X. A new TEM beta-lactamase double mutant with broadened specificity reveals substrate-dependent functional interactions (1995), J. Biol. Chem., 270, 781-787.
[Brun 1994] Brun, T.; Peduzzi, J.; Canica, M.M.; Gerard, P.; Nevot, P.; Barthelemy, M.; Labia, R. Characterization and amino acid sequence of IRT-4, a novel TEM-type enzyme with a decreased susceptibility to beta-lactamase inhibitors (1994), FEMS Microbiol. Lett., 120, 111-118.
[Zygmunt 1992] Zygmunt, D.J.; Stratton, C.W.; Kernodle, D.S. Characterization of four beta-lactamases produced by Straphylococcus aureus (1992), Antimicrob. Agents Chemother., 36, 440-445.
[Ellerby 1990] Ellerby, L.M.; Escobar, W.A.; Fink, A.L.; Mitchinson, C.; Wells, J.A. The role of lysine-234 in beta-lactamase catalysis probed by site directed mutagenesis (1990), Biochemistry, 29, 5797-5806.
[Lim 2001] Lim, D.; Sanschagrin, F.; Passmore, L.; De Castro, L.; Levesque, R.C.; Strynadka, N.C. Insights into the molecular basis for the carbenicillinase activity of PSE-4 beta-lactamase from crystallographic and kinetic studies (2001), Biochemistry, 40, 395-402.
[Kumar 2004] Kumar, S.; Adediran, S.A.; Nukaga, M.; Pratt, R.F. Kinetics of turnover of cefotaxime by the Enterobacter cloacae P99 and GCl beta-lactamases: two free enzyme forms of the P99 beta-lactamase detected by a combination of pre- and post-steady state kinetics (2004), Biochemistry, 43, 2664-2672.
[Garrity 2004] Garrity, J.D.; Carenbauer, A.L.; Herron, L.R.; Crowder, M.W. Metal binding Asp-120 in metallo-beta-lactamase L1 from Stenotrophomonas maltophilia plays a crucial role in catalysis (2004), J. Biol. Chem., 279, 920-927.
[Lawung 2001] Lawung, R.; Prachayasittikul, V.; Bulow, L. Purification and characterization of a beta-lactamase from Haemophilus ducreyi in Escherichia coli (2001), Protein Expr. Purif., 23, 151-158.
[Beceiro 2004] Beceiro, A.; Dominguez, L.; Ribera, A.; Vila, J.; Molina, F.; Villanueva, R.; Eiros, J.M.; Bou, G. Molecular characterization of the gene encoding a new AmpC beta-lactamase in a clinical strain of acinetobacter genomic species 3 (2004), Antimicrob. Agents Chemother., 48, 1374-1378.
[Heritier 2004] Heritier, C.; Poirel, L.; Nordmann, P. Genetic and biochemical characterization of a chromosome-encoded carbapenem-hydrolyzing ambler class D beta-lactamase from Shewanella algae (2004), Antimicrob. Agents Chemother., 48, 1670-1675.
[Doi 2004] Doi, Y.; Wachino, J.; Ishiguro, M.; Kurokawa, H.; Yamane, K.; Shibata, N.; Shibayama, K.; Yokoyama, K.; Kato, H.; Yagi, T.; Arakawa, Y. Inhibitor-sensitive AmpC beta-lactamase variant produced by an Escherichia coli clinical isolate resistant to oxyiminocephalosporins and cephamycins (2004), Antimicrob. Agents Chemother., 48, 2652-2658.
[Caporale 2004] Caporale, B.; Franceschini, N.; Perilli, M.; Segatore, B.; Rossolini, G.M.; Amicosante, G. Biochemical characterization of laboratory mutants of extended-spectrum beta-lactamase TEM-60 (2004), Antimicrob. Agents Chemother., 48, 3579-3582.
[Castanheira 2004] Castanheira, M.; Toleman, M.A.; Jones, R.N.; Schmidt, F.J.; Walsh, T.R. Molecular characterization of a beta-lactamase gene, blaGIM-1, encoding a new subclass of metallo-beta-lactamase (2004), Antimicrob. Agents Chemother., 48, 4654-4661.
[Docquier 2004] Docquier, J.D.; Lopizzo, T.; Liberatori, S.; Prenna, M.; Thaller, M.C.; Frere, J.M.; Rossolini, G.M. Biochemical characterization of the THIN-B metallo-beta-lactamase of Janthinobacterium lividum (2004), Antimicrob. Agents Chemother., 48, 4778-4783.
[Munday 2004] Munday, C.J.; Boyd, D.A.; Brenwald, N.; Miller, M.; Andrews, J.M.; Wise, R.; Mulvey, M.R.; Hawkey, P.M. Molecular and kinetic comparison of the novel extended-spectrum beta-lactamases CTX-M-25 and CTX-M-26 (2004), Antimicrob. Agents Chemother., 48, 4829-4834.
[Keith 2005] Keith, K.E.; Oyston, P.C.; Crossett, B.; Fairweather, N.F.; Titball, R.W.; Walsh, T.R.; Brown, K.A. Functional characterization of OXA-57, a class D beta-lactamase from Burkholderia pseudomallei (2005), Antimicrob. Agents Chemother., 49, 1639-1641.
[Poirel 2005a] Poirel, L.; Brinas, L.; Verlinde, A.; Ide, L.; Nordmann, P. BEL-1, a novel clavulanic acid-inhibited extended-spectrum beta-lactamase, and the class 1 integron In120 in Pseudomonas aeruginosa (2005), Antimicrob. Agents Chemother., 49, 3743-3748.
[Heritier 2005] Heritier, C.; Poirel, L.; Fournier, P.E.; Claverie, J.M.; Raoult, D.; Nordmann, P. Characterization of the naturally occurring oxacillinase of Acinetobacter baumannii (2005), Antimicrob. Agents Chemother., 49, 4174-4179.
[Bauvois 2005] Bauvois, C.; Ibuka, A.S.; Celso, A.; Alba, J.; Ishii, Y.; Frere, J.M.; Galleni, M. Kinetic properties of four plasmid-mediated AmpC beta-lactamases (2005), Antimicrob. Agents Chemother., 49, 4240-4246.
[Gacar 2005] Gacar, G.G.; Midilli, K.; Kolayli, F.; Ergen, K.; Gundes, S.; Hosoglu, S.; Karadenizli, A.; Vahaboglu, H. Genetic and enzymatic properties of metallo-beta-lactamase VIM-5 from a clinical isolate of Enterobacter cloacae (2005), Antimicrob. Agents Chemother., 49, 4400-4403.
[Wang 2006] Wang, F.; Cassidy, C.; Sacchettini, J.C. Crystal structure and activity studies of the Mycobacterium tuberculosis beta-lactamase reveal its critical role in resistance to beta-lactam antibiotics (2006), Antimicrob. Agents Chemother., 50, 2762-2771.
[Power 2006] Power, P.; Galleni, M.; Ayala, J.A.; Gutkind, G. Biochemical and molecular characterization of three new variants of AmpC beta-lactamases from Morganella morganii (2006), Antimicrob. Agents Chemother., 50, 962-967.
[Brown 2005] Brown, S.; Young, H.K.; Amyes, S.G. Characterisation of OXA-51, a novel class D carbapenemase found in genetically unrelated clinical strains of Acinetobacter baumannii from Argentina (2005), Clin. Microbiol. Infect., 11, 15-23.
[Poirel 2005b] Poirel, L.; Heritier, C.; Nordmann, P. Genetic and biochemical characterization of the chromosome-encoded class B beta-lactamases from Shewanella livingstonensis (SLB-1) and Shewanella frigidimarina (SFB-1) (2005), J. Antimicrob. Chemother., 55, 680-685.
[Yamaguchi 2005] Yamaguchi, Y.; Kuroki, T.; Yasuzawa, H.; Higashi, T.; Jin, W.; Kawanami, A.; Yamagata, Y.; Arakawa, Y.; Goto, M.; Kurosaki, H. Probing the role of Asp-120(81) of metallo-beta-lactamase (IMP-1) by site-directed mutagenesis, kinetic studies, and X-ray crystallography (2005), J. Biol. Chem., 280, 20824-20832.
[Garau 2005] Garau, G.; Bebrone, C.; Anne, C.; Galleni, M.; Frere, J.M.; Dideberg, O. A metallo-beta-lactamase enzyme in action: crystal structures of the monozinc carbapenemase CphA and its complex with biapenem (2005), J. Mol. Biol., 345, 785-795.
[Horsfall 2007] Horsfall, L.E.; Garau, G.; Lienard, B.M.; Dideberg, O.; Schofield, C.J.; Frere, J.M.; Galleni, M. Competitive inhibitors of the CphA metallo-beta-lactamase from Aeromonas hydrophila (2007), Antimicrob. Agents Chemother., 51, 2136-2142.
[Perilli 2006] Perilli, M.; Caporale, B.; Celenza, G.; Pellegrini, C.; Docquier, J.D.; Mezzatesta, M.; Rossolini, G.M.; Stefani, S.; Amicosante, G. Identification and characterization of a new metallo-beta-lactamase, IND-5, from a clinical isolate of Chryseobacterium indologenes (2006), Antimicrob. Agents Chemother., 51, 2988-2990.
[Girlich 2007] Girlich, D. ; Leclercq, R. ; Naas, T.; Nordmanni, P. Molecular and biochemical characterization of the chromosome-encoded class A beta-lactamase BCL-1 from Bacillus clausii (2007), Antimicrob. Agents Chemother., 51, 4009-4014.
[Fonseca 2007] Fonseca, F.; Sarmento, A.C.; Henriques, I.; Samyn, B.; van Beeumen, J.; Domingues,P.; Domingues, M.R.; Saavedra, M.J.; and Correia, A. Biochemical characterization of SFC-1, a class A carbapenem-hydrolyzing beta-lactamase (2007), Antimicrob. Agents Chemother., 51, 4512-4514.
[Meziane-Cherif 2008] Meziane-Cherif, D.; Lambert, T.; Dupechez, M.; Courvalin, P.; Galimand, M. Genetic and biochemical characterization of OXA-63, a new class D beta lactamase from Brachyspira pilosicoli BM4442 (2008), Antimicrob. Agents Chemother., 52, 1264-1268.
[Marchiaro 2007] Marchiaro, P.; Tomatis, P.E.; Mussi, M.A.; Pasteran, F.; Viale, A.M; Limansky, A.S.; Vila, A.J. Biochemical characterization of metallo-beta-lactamase VIM-11 from a Pseudomonas aeruginosa clinical strain (2007), Antimicrob. Agents Chemother., 52, 2250-2252.
[Hugonnet 2007] Hugonnet, J.E.; Blanchard, J.S. Irreversible inhibition of the Mycobacterium tuberculosis beta-lactamase by clavulanate (2007), Biochemistry, 46, 11998-12004.
[Michaux 2008] Michaux, C.; Massant, J.; Kerff, F.; Frere, J.M.; Docquier, J.D.; Vandenberghe, I.; Samyn, B.; Pierrard, A.; Feller, G.; Charlier, P.; Van Beeumen, J.; Wouters, J. Crystal structure of a cold-adapted class C beta-lactamase (2008), FEBS J., 275, 1687-1697.
[Ishii 2007] Ishii, Y.; Galleni, M.; Ma, L.; Frere, J.-M.; Yamaguchi, K. Biochemical characterisation of the CTX-M-14 beta-lactamase (2007), Int. J. Antimicrob. Agents, 29, 159-164.
[Juan 2008] Juan, C.; Beceiro, A.; Gutiérrez, O.; Albertí, S.; Garau, M.; Pérez, J.L.; Bou, G.; Oliver, A. Characterization of the new metallo-beta-lactamase VIM-13 and its integron-borne gene from a Pseudomonas aeruginosa clinical isolate in Spain (2008), Antimicrob. Agents Chemother., 52, 3589-3596.
[Mendonca 2008] Mendonca, N.; Manageiro, V.; Bonnet, R.; Canica, M. Biochemical characterization of SHV-55, an extended-spectrum class a beta -lactamase from Klebsiella pneumoniae (2008), Antimicrob. Agents Chemother., 52, 1897-1898.
[Stoczko 2008] Stoczko, M.; Frere, J.; Rossolini, G.M.; Docquier, J. Functional diversity among metallo-beta -lactamases: characterization of the CAR-1 enzyme of Erwinia carotovora (2008), Antimicrob. Agents Chemother., 52, 2473-2479.
[Samuelsen 2008b] Samuelsen, O.; Castanheira, M.; Walsh, T.R.; Spencer, J. Kinetic characterization of VIM-7, a divergent member of the VIM metallo-beta -lactamase family (2008), Antimicrob. Agents Chemother., 52, 2905-2908.
[Mammeri 2009] Mammeri, H.; Galleni, M.; Nordmann, P. Role of the Ser-287-Asn replacement in the hydrolysis spectrum extension of AmpC beta -lactamases in Escherichia coli (2009), Antimicrob. Agents Chemother., 53, 323-326.
[Nagano 2009] Nagano, Y.; Nagano, N.; Wachino, J.; Ishikawa, K.; Arakawa, Y. Novel chimeric beta -lactamase CTX-M-64, a hybrid of CTX-M-15-like and CTX-M-14 beta -lactamases, found in a Shigella sonnei strain resistant to various oxyimino-cephalosporins, including ceftazidime (2009), Antimicrob. Agents Chemother., 53, 69-74.
[Poirel 2009] Poirel, L.; Rodriguez-Martinez, J.; Plesiat, P.; Nordmann, P. Naturally occurring class A beta -lactamases from the Burkholderia cepacia complex (2009), Antimicrob. Agents Chemother., 53, 876-882.
[Leonard 2008] Leonard, D.A.; Hujer, A.M.; Smith, B.A.; Schneider, K.D.; Bethel, C.R.; Hujer, K.M.; Bonomo, R.A. The role of OXA-1 beta -lactamase Asp66 in the stabilization of the active-site carbamate group and in substrate turnover (2008), Biochem. J., 410, 455-462.
[Bebrone 2008] Bebrone, C.; Anne, C.; Kerff, F.; Garau, G.; De Vriendt, K.; Lantin, R.; Devreese, B.; Van Beeumen, J.; Dideberg, O.; Frere, J.; Galleni, M. Mutational analysis of the zinc- and substrate-binding sites in the CphA metallo-beta -lactamase from Aeromonas hydrophila (2008), Biochem. J., 414, 151-159.
[Perumal 2008] Perumal, S.K.; Adediran, S.A.; Pratt, R.F. beta -Ketophosphonates as beta -lactamase inhibitors: Intramolecular cooperativity between the hydrophobic subsites of a class D beta -lactamase (2008), Bioorg. Med. Chem., 16, 6987-6994.
[Wang 2008] Wang, Q.; Cheng, J.; Chen, Y.; Ye, Y.; Li, J.; Zhang, X. Characterization of a novel AmpC-type plasmid-mediated beta -lactamase from an Escherichia coli strain isolated in China (2008), Curr. Microbiol., 57, 558-563.
[Chen 2009] Chen, Y.; Cheng, J.; Wang, Q.; Ye, Y.; Li, J.; Zhang, X. ACT-3, a novel plasmid-encoded class C beta -lactamase in a Klebsiella pneumoniae isolate from China (2009), Int. J. Antimicrob. Agents, 33, 95-96.
[Hu 2008c] Hu, Z.; Periyannan, G.; Bennett, B.; Crowder, M.W. Role of the Zn1 and Zn2 sites in Metallo-beta -lactamase L1 (2008), J. Am. Chem. Soc., 130, 14207-14216.
[Sharma 2008] Sharma, N.; Hu, Z.; Crowder, M.W.; Bennett, B. Conformational changes in the metallo-beta -lactamase ImiS during the catalytic reaction: An EPR spectrokinetic study of Co(II)-spin label interactions (2008), J. Am. Chem. Soc., 130, 8215-8222.
[Perez-Llarena 2008] Perez-Llarena, F.J.; Cartelle, M.; Mallo, S.; Beceiro, A.; Perez, A.; Villanueva, R.; Romero, A.; Bonnet, R.; Bou, G. Structure-function studies of arginine at position 276 in CTX-M beta -lactamases (2008), J. Antimicrob. Chemother., 61, 792-797.
[De Luca 2010] De Luca, F.; Giraud-Morin, C.; Rossolini, G.M.; Docquier, J.D.; Fosse, T. Genetic and biochemical characterization of TRU-1, the endogenous class C beta-lactamase from Aeromonas enteropelogenes (2010), Antimicrob. Agents Chemother., 54, 1547-1554.
[Papp-Wallace 2010] Papp-Wallace, K.M.; Taracila, M.; Hornick, J.M.; Hujer, A.M.; Hujer, K.M.; Distler, A.M.; Endimiani, A.; Bonomo, R.A. Substrate selectivity and a novel role in inhibitor discrimination by residue 237 in the KPC-2 beta-lactamase (2010), Antimicrob. Agents Chemother., 54, 2867-2877.
[Baurin 2009] Baurin, S.; Vercheval, L.; Bouillenne, F.; Falzone, C.; Brans, A.; Jacquamet, L.; Ferrer, J.L.; Sauvage, E.; Dehareng, D.; Frere, J.M.; Charlier, P.; Galleni, M.; Kerff, F. Critical role of tryptophan 154 for the activity and stability of class D beta-lactamases (2009), Biochemistry, 48, 11252-11263.
[Drawz 2009] Drawz, S.M.; Bethel, C.R.; Hujer, K.M.; Hurless, K.N.; Distler, A.M.; Caselli, E.; Prati, F.; Bonomo, R.A. The role of a second-shell residue in modifying substrate and inhibitor interactions in the SHV beta-lactamase: a study of ambler position Asn276 (2009), Biochemistry, 48, 4557-4566.
[Docquier 2009] Docquier, J.D.; Calderone, V.; De Luca, F.; Benvenuti, M.; Giuliani, F.; Bellucci, L.; Tafi, A.; Nordmann, P.; Botta, M.; Rossolini, G.M.; Mangani, S. Crystal structure of the OXA-48 beta-lactamase reveals mechanistic diversity among class D carbapenemases (2009), Chem. Biol., 16, 540-547.
[Brown 2009] Brown, N.G.; Shanker, S.; Prasad, B.V.; Palzkill, T. Structural and biochemical evidence that a TEM-1 beta-lactamase N170G active site mutant acts via substrate-assisted catalysis (2009), J. Biol. Chem., 284, 33703-33712.
[De Wals 2009] De Wals, P.Y.; Doucet, N.; Pelletier, J.N. High tolerance to simultaneous active-site mutations in TEM-1 beta-lactamase: Distinct mutational paths provide more generalized beta-lactam recognition (2009), Protein Sci., 18, 147-160.
[Borgianni 2011] Borgianni, L.; Prandi, S.; Salden, L.; Santella, G.; Hanson, N.D.; Rossolini, G.M.; Docquier, J.D. Genetic context and biochemical characterization of the IMP-18 metallo-beta-lactamase identified in a Pseudomonas aeruginosa isolate from the United States (2011), Antimicrob. Agents Chemother., 55, 140-145.
[Santella 2011] Santella, G.; Docquier, J.D.; Gutkind, G.; Rossolini, G.M.; Radice, M. Purification and biochemical characterization of IMP-13 metallo-beta-lactamase (2011), Antimicrob. Agents Chemother., 55, 399-401.
[Fonseca 2011] Fonseca, F.; Arthur, C.J.; Bromley, E.H.; Samyn, B.; Moerman, P.; Saavedra, M.J.; Correia, A.; Spencer, J. Biochemical characterization of Sfh-I, a subclass B2 metallo-beta-lactamase from Serratia fonticola UTAD54 (2011), Antimicrob. Agents Chemother., 55, 5392-5395.
[Bonnin 2012] Bonnin, R.A.; Ocampo-Sosa, A.A.; Poirel, L.; Guet-Revillet, H.; Nordmann, P. Biochemical and genetic characterization of carbapenem-hydrolyzing beta-lactamase OXA-229 from Acinetobacter bereziniae (2012), Antimicrob. Agents Chemother., 56, 3923-3927.
[Pelto 2010] Pelto, R.B.; Pratt, R.F. Serendipitous discovery of alpha-hydroxyalkyl esters as beta-lactamase substrates (2010), Biochemistry, 49, 10496-10506.
[Schlesinger 2011] Schlesinger, S.R.; Kim, S.G.; Lee, J.S.; Kim, S.K. Purification development and characterization of the zinc-dependent metallo-beta-lactamase from Bacillus anthracis (2011), Biotechnol. Lett., 33, 1417-1422.
[Mathieu 2010] Mathieu, V.; Fastrez, J.; Soumillion, P. Engineering allosteric regulation into the hinge region of a circularly permuted TEM-1 beta-lactamase (2010), Protein Eng. Des. Sel., 23, 699-709.
[Borgianni 2015] Borgianni, L.; De Luca, F.; Thaller, M.C.; Chong, Y.; Rossolini, G.M.; Docquier, J.D. Biochemical characterization of the POM-1 metallo-beta-lactamase from Pseudomonas otitidis (2015), Antimicrob. Agents Chemother., 59, 1755-1758.
[Makena 2015] Makena, A.; Brem, J.; Pfeffer, I.; Geffen, R.E.; Wilkins, S.E.; Tarhonskaya, H.; Flashman, E.; Phee, L.M.; Wareham, D.W.; Schofield, C.J. Biochemical characterization of New Delhi metallo-beta-lactamase variants reveals differences in protein stability (2015), J. Antimicrob. Chemother., 70, 463-469.
[Kristiansen 2015] Kristiansen, A.; Grgic, M.; Altermark, B.; Leiros, I. Properties and distribution of a metallo-beta-lactamase (ALI-1) from the fish pathogen Aliivibrio salmonicida LFI1238 (2015), J. Antimicrob. Chemother., 70, 766-772.
[Kumar 2018] Kumar, G.; Biswal, S.; Nathan, S.; Ghosh, A.S. Glutamate residues at positions 162 and 164 influence the beta-lactamase activity of SHV-14 obtained from Klebsiella pneumoniae (2018), FEMS Microbiol. Lett., 365, fnx259 .